Caption: Overview of molecular and biochemical events used by biotrophic or hemibiotrophic bacteria to acquire nutrients during apoplast colonization. Pathogenic bacteria use several strategies to acquire nutrients. They can either modulate their own machinery or manipulate plant cell machinery to acquire nutrients. During modulation of their own machinery, bacteria activate various transporters and take up nutrients that are present in apoplast. They can secrete cellulose degrading enzyme to release cell wall-bound nutrients (Cw-Inv). For uptake of less preferred nutrients they use two different ways. First, by secreting enzyme in apoplasm that converts undesirable form of nutrient into desirable form and then take up that desirable form of nutrient by transporter. Second, the uptake of less preferred nutrient by specific transporter and then suitably metabolize its energy. Sucrose specific phosphotransferase system is shown here for uptake of sucrose in the form of sucrose-6-phosphate (S6P) and catabolize it into fructose (F) and glucose-6-phosphate (G6P). Type III secretion system (TTSS) delivered effectors target expression of sugar transporter-encoding genes of host cell. Effector-mediated induction of SWEET (sugar will eventually be exported transporter) transporter for increasing sugar eﬄux in apoplast is shown here. Also induction of sugar biosynthesis genes for high sugar synthesis in cytosol and its movement to apoplast is shown. Expression of host cell wall-invertase-mediated conversion of sucrose into glucose and fructose in apoplast is depicted. α-Ketoglutaric acid transporter (KgtP) secreted by bacterial pathogen though TTSS and its localization in host cell membrane and the eﬄux of α-ketoglutaric acid from host cell into apoplasm is illustrated. Enzyme II BC, Fructose specific phosphotransferase system; SSPTS, Sucrose-specific phosphotransferase system; gltK, glucose ATP-binding cassette transporters (ABC) transporter permease; mgtE, magnesium transporter; fecC, Iron ABC transporter permease; sulP, sulphatepermease; piT, inorganic phosphate transporter; gltP, proton/glutamate symport; gabP, gamma-amino butyric acid (GABA) permease; madM, malonate transporter; citH, citrate/proton symport; dctA1, dicarboxylate transporter; kgtP, ketoglutaric acid transporter; egl, endoglucanase; cbhA, cellobiohydrolase; f6p, fructose-6-phosphate. Black arrow indicates influx or eﬄux of nutrients. Red arrow indicates extracellular enzyme secretion. Violet arrow indicates extracellular enzymatic reaction. Blue arrow indicates entry of nutrient into metabolic pathway. Green arrow indicates delivery through TTSS. Cylinder indicates transporter. Plus sign indicates induction of genes.
Paper: Plant and pathogen nutrient acquisition strategies. Urooj Fatima, et al. Front Plant Sci. 2015;6:750. PMC4585253, F2
Pathway figure: Overview of molecular and biochemical events used by biotrophic or hemibiotrophic bacteria to acquire nutrients during apoplast colonization
